Glycan: (Gal)3 (GlcNAc)5 (LFuc)1 (Man)3 (Neu5Ac)3 (Asn)1
KEGG glycan G10964

## Properties
  Mass: 3008.7 (Asn)
  Composition: (Gal)3 (GlcNAc)5 (LFuc)1 (Man)3 (Neu5Ac)3 (Asn)1
